enabled by GYP8 Scer
Organism: Saccharomyces cerevisiae S288C
Type: Gene Ontology causal activity model
Gene products: GYP8

Other statements:
- GYP8 (located in peroxisome) [PMID 36164978]